Metabolic pathway for styrene production from glucose in E
Styrene Production in Genetically Engineered Escherichia coli in a Two-Phase Culture. Shuhei Noda, et al. BioTech (Basel). 2024 Mar;13(1). PMC10801462, F1

Metabolic pathway for styrene production from glucose in E. coli

Automatic matches of the figure's words to Homo sapiens gene names (unchecked): GALP, RGS19, PAEP, PREP, PTPN22, ATP8A2, GCK, MAP4K3, WDTC1, PAM, LRIT1, SHCBP1, CMD1B
